One subsystem of Bordbar2011_TissueSpecific-Hepatocyte_MetabolicNetwork (BioModels MODEL1111070001), a genome-scale metabolic model of Homo sapiens: 31 reactions and 25 genes (part 1 of 2).

1. Beta oxidation of fatty acid
   6 Coenzyme A + 5 FAD + 6 H2O + 6 Nicotinamide adenine dinucleotide + tetradecenoyl-CoA (C14:1CoA, n-7) -> 7 Acetyl-CoA + 5 FADH2 + 6 H+ + 6 Nicotinamide adenine dinucleotide - reduced  (mitochondrion)
   Genes: ((NM_006111.1 and NM_000016.2 and NM_001919.2 and NM_004092.2 and NM_005327.2) or (NM_006111.1 and NM_001608.2 and NM_001919.2 and NM_004092.2 and NM_001037811.2) or (NM_006111.1 and NM_001608.2 and NM_001919.2 and NM_004092.2 and NM_004493.2) or (NM_006111.1 and NM_014049.3 and NM_001919.2 and NM_004092.2 and NM_005327.2) or (NM_001608.2 and NM_001919.2 and (NM_000182.3 and NM_000183.1)) or (NM_014049.3 and NM_001919.2 and (NM_000182.3 and NM_000183.1)) or (NM_006111.1 and NM_001127328.1 and NM_001919.2 and NM_004092.2 and NM_001037811.2) or (NM_006111.1 and NM_001608.2 and NM_001919.2 and NM_004092.2 and NM_005327.2) or (NM_000016.2 and NM_001919.2 and (NM_000182.3 and NM_000183.1)) or (NM_006111.1 and NM_000016.2 and NM_001919.2 and NM_004092.2 and NM_001037811.2) or (NM_006111.1 and NM_000016.2 and NM_001919.2 and NM_004092.2 and NM_004493.2) or (NM_...

2. Beta oxidation of fatty acid
   7 Coenzyme A + 6 FAD + 7 H2O + hexadecenoyl-CoA (C16:1CoA, n-7) + 7 Nicotinamide adenine dinucleotide -> 8 Acetyl-CoA + 6 FADH2 + 7 H+ + 7 Nicotinamide adenine dinucleotide - reduced  (mitochondrion)
   Genes: ((NM_006111.1 and NM_000016.2 and NM_001919.2 and NM_004092.2 and NM_005327.2) or (NM_006111.1 and NM_001127328.1 and NM_001919.2 and NM_004092.2 and NM_001037811.2) or (NM_006111.1 and NM_001608.2 and NM_001919.2 and NM_004092.2 and NM_001037811.2) or (NM_006111.1 and NM_001608.2 and NM_001919.2 and NM_004092.2 and NM_004493.2) or (NM_006111.1 and NM_014049.3 and NM_001919.2 and NM_004092.2 and NM_005327.2) or (NM_006111.1 and NM_000018.2 and NM_001919.2 and NM_004092.2 and NM_001037811.2) or (NM_001127328.1 and NM_001919.2 and (NM_000182.3 and NM_000183.1)) or (NM_000018.2 and NM_001919.2 and (NM_000182.3 and NM_000183.1)) or (NM_006111.1 and NM_000016.2 and NM_001919.2 and NM_004092.2 and NM_001037811.2) or (NM_006111.1 and NM_001127328.1 and NM_001919.2 and NM_004092.2 and NM_004493.2) or (NM_006111.1 and NM_001608.2 and NM_001919.2 and NM_004092.2 and N...

3. Beta oxidation of odd chain fatty acid
   Coenzyme A + FAD + H2O + heptadecanoyl CoA (C17:0CoA) + Nicotinamide adenine dinucleotide -> Acetyl-CoA + FADH2 + H+ + Nicotinamide adenine dinucleotide - reduced + pentadecanoyl-CoA (C15:0CoA)  (mitochondrion)
   Genes: ((NM_006111.1 and NM_001608.2 and NM_004092.2 and NM_001037811.2) or (NM_006111.1 and NM_014049.3 and NM_004092.2 and NM_004493.2) or (NM_006111.1 and NM_001033859.1 and NM_004092.2 and NM_005327.2) or (NM_001608.2 and (NM_000182.3 and NM_000183.1)) or (NM_001033859.1 and (NM_000182.3 and NM_000183.1)) or (NM_006111.1 and NM_001608.2 and NM_004092.2 and NM_004493.2) or (NM_006111.1 and NM_001608.2 and NM_004092.2 and NM_005327.2) or (NM_006111.1 and NM_014049.3 and NM_004092.2 and NM_005327.2) or (NM_006111.1 and NM_001033859.1 and NM_004092.2 and NM_001037811.2) or (NM_006111.1 and NM_000018.2 and NM_004092.2 and NM_001037811.2) or (NM_014049.3 and (NM_000182.3 and NM_000183.1)) or (NM_000018.2 and (NM_000182.3 and NM_000183.1)) or (NM_006111.1 and NM_014049.3 and NM_004092.2 and NM_001037811.2) or (NM_006111.1 and NM_001033859.1 and NM_004092.2 and ...

4. Beta oxidation of odd chain fatty acid
   Coenzyme A + FAD + H2O + Nicotinamide adenine dinucleotide + pentadecanoyl-CoA (C15:0CoA) -> Acetyl-CoA + FADH2 + H+ + Nicotinamide adenine dinucleotide - reduced + tridecanoyl-CoA (C13:0CoA)  (mitochondrion)
   Genes: ((NM_006111.1 and NM_000016.2 and NM_004092.2 and NM_001037811.2) or (NM_006111.1 and NM_001127328.1 and NM_004092.2 and NM_001037811.2) or (NM_006111.1 and NM_001127328.1 and NM_004092.2 and NM_004493.2) or (NM_006111.1 and NM_001608.2 and NM_004092.2 and NM_004493.2) or (NM_006111.1 and NM_001608.2 and NM_004092.2 and NM_005327.2) or (NM_006111.1 and NM_014049.3 and NM_004092.2 and NM_005327.2) or (NM_014049.3 and (NM_000182.3 and NM_000183.1)) or (NM_006111.1 and NM_000016.2 and NM_004092.2 and NM_004493.2) or (NM_006111.1 and NM_001127328.1 and NM_004092.2 and NM_005327.2) or (NM_006111.1 and NM_014049.3 and NM_004092.2 and NM_001037811.2) or (NM_000016.2 and (NM_000182.3 and NM_000183.1)) or (NM_001127328.1 and (NM_000182.3 and NM_000183.1)) or (NM_006111.1 and NM_000016.2 and NM_004092.2 and NM_005327.2) or (NM_006111.1 and NM_001608.2 and NM_004...

5. Beta oxidation of odd chain fatty acid
   Coenzyme A + FAD + H2O + Nicotinamide adenine dinucleotide + tridecanoyl-CoA (C13:0CoA) -> Acetyl-CoA + endecanoyl-CoA (C11:0CoA) + FADH2 + H+ + Nicotinamide adenine dinucleotide - reduced  (mitochondrion)
   Genes: (NM_006111.1 and NM_001608.2 and NM_004092.2 and NM_005327.2) or (NM_006111.1 and NM_000016.2 and NM_004092.2 and NM_004493.2) or (NM_006111.1 and NM_001127328.1 and NM_004092.2 and NM_005327.2) or (NM_001127328.1 and (NM_000182.3 and NM_000183.1)) or (NM_006111.1 and NM_001608.2 and NM_004092.2 and NM_001037811.2) or (NM_006111.1 and NM_000016.2 and NM_004092.2 and NM_005327.2) or (NM_006111.1 and NM_001127328.1 and NM_004092.2 and NM_001037811.2) or (NM_001608.2 and (NM_000182.3 and NM_000183.1)) or (NM_006111.1 and NM_001608.2 and NM_004092.2 and NM_004493.2) or (NM_006111.1 and NM_000016.2 and NM_004092.2 and NM_001037811.2) or (NM_006111.1 and NM_001127328.1 and NM_004092.2 and NM_004493.2) or (NM_000016.2 and (NM_000182.3 and NM_000183.1))

6. Beta oxidation of odd chain fatty acid
   Coenzyme A + endecanoyl-CoA (C11:0CoA) + FAD + H2O + Nicotinamide adenine dinucleotide -> Acetyl-CoA + FADH2 + H+ + Nicotinamide adenine dinucleotide - reduced + nonanoyl-CoA (C9:0CoA)  (mitochondrion)
   Genes: (NM_006111.1 and NM_000016.2 and NM_004092.2 and NM_001037811.2) or (NM_006111.1 and NM_001127328.1 and NM_004092.2 and NM_004493.2) or (NM_000016.2 and (NM_000182.3 and NM_000183.1)) or (NM_001127328.1 and (NM_000182.3 and NM_000183.1)) or (NM_006111.1 and NM_000016.2 and NM_004092.2 and NM_004493.2) or (NM_006111.1 and NM_001127328.1 and NM_004092.2 and NM_005327.2) or (NM_006111.1 and NM_001608.2 and NM_004092.2 and NM_001037811.2) or (NM_006111.1 and NM_001608.2 and NM_004092.2 and NM_004493.2) or (NM_006111.1 and NM_001608.2 and NM_004092.2 and NM_005327.2) or (NM_006111.1 and NM_000016.2 and NM_004092.2 and NM_005327.2) or (NM_006111.1 and NM_001127328.1 and NM_004092.2 and NM_001037811.2) or (NM_001608.2 and (NM_000182.3 and NM_000183.1))

7. Beta oxidation of odd chain fatty acid
   Coenzyme A + FAD + H2O + Nicotinamide adenine dinucleotide + nonanoyl-CoA (C9:0CoA) -> Acetyl-CoA + FADH2 + H+ + heptanoyl-CoA (C7:0CoA) + Nicotinamide adenine dinucleotide - reduced  (mitochondrion)
   Genes: (NM_006111.1 and NM_001608.2 and NM_004092.2 and NM_005327.2) or (NM_006111.1 and NM_001127328.1 and NM_004092.2 and NM_001037811.2) or (NM_001608.2 and (NM_000182.3 and NM_000183.1)) or (NM_000016.2 and (NM_000182.3 and NM_000183.1)) or (NM_006111.1 and NM_000016.2 and NM_004092.2 and NM_001037811.2) or (NM_006111.1 and NM_000016.2 and NM_004092.2 and NM_004493.2) or (NM_006111.1 and NM_001127328.1 and NM_004092.2 and NM_004493.2) or (NM_001127328.1 and (NM_000182.3 and NM_000183.1)) or (NM_006111.1 and NM_001608.2 and NM_004092.2 and NM_001037811.2) or (NM_006111.1 and NM_001608.2 and NM_004092.2 and NM_004493.2) or (NM_006111.1 and NM_000016.2 and NM_004092.2 and NM_005327.2) or (NM_006111.1 and NM_001127328.1 and NM_004092.2 and NM_005327.2)

8. Beta oxidation of odd chain fatty acid
   Coenzyme A + FAD + H2O + heptanoyl-CoA (C7:0CoA) + Nicotinamide adenine dinucleotide -> Acetyl-CoA + FADH2 + H+ + Nicotinamide adenine dinucleotide - reduced + Pentanoyl-CoA (C5:0CoA)  (mitochondrion)
   Genes: (NM_006111.1 and NM_001608.2 and NM_004092.2 and NM_004493.2) or (NM_006111.1 and NM_000016.2 and NM_004092.2 and NM_005327.2) or (NM_000016.2 and (NM_000182.3 and NM_000183.1)) or (NM_006111.1 and NM_001608.2 and NM_004092.2 and NM_005327.2) or (NM_006111.1 and NM_000016.2 and NM_004092.2 and NM_001037811.2) or (NM_006111.1 and NM_001127328.1 and NM_004092.2 and NM_001037811.2) or (NM_006111.1 and NM_001127328.1 and NM_004092.2 and NM_004493.2) or (NM_001127328.1 and (NM_000182.3 and NM_000183.1)) or (NM_006111.1 and NM_001608.2 and NM_004092.2 and NM_001037811.2) or (NM_006111.1 and NM_000016.2 and NM_004092.2 and NM_004493.2) or (NM_006111.1 and NM_001127328.1 and NM_004092.2 and NM_005327.2) or (NM_001608.2 and (NM_000182.3 and NM_000183.1))

9. Beta oxidation of odd chain fatty acid
   Coenzyme A + FAD + H2O + Nicotinamide adenine dinucleotide + Pentanoyl-CoA (C5:0CoA) -> Acetyl-CoA + FADH2 + H+ + Nicotinamide adenine dinucleotide - reduced + Propanoyl-CoA (C3:0CoA)  (mitochondrion)
   Genes: (NM_006111.1 and NM_000017.2 and NM_004092.2 and NM_001037811.2) or (NM_006111.1 and NM_000017.2 and NM_004092.2 and NM_004493.2) or (NM_006111.1 and NM_000016.2 and NM_004092.2 and NM_005327.2) or (NM_000017.2 and (NM_000182.3 and NM_000183.1)) or (NM_006111.1 and NM_000016.2 and NM_004092.2 and NM_001037811.2) or (NM_006111.1 and NM_000016.2 and NM_004092.2 and NM_004493.2) or (NM_006111.1 and NM_001127328.1 and NM_004092.2 and NM_004493.2) or (NM_006111.1 and NM_001127328.1 and NM_004092.2 and NM_005327.2) or (NM_001127328.1 and (NM_000182.3 and NM_000183.1)) or (NM_006111.1 and NM_000017.2 and NM_004092.2 and NM_005327.2) or (NM_006111.1 and NM_001127328.1 and NM_004092.2 and NM_001037811.2) or (NM_000016.2 and (NM_000182.3 and NM_000183.1))

10. Beta oxidation of fatty acid
   8 Coenzyme A + 7 FAD + 8 H2O + 8 Nicotinamide adenine dinucleotide + octadecenoyl-CoA (C18:1CoA, n-9) -> 9 Acetyl-CoA + 7 FADH2 + 8 H+ + 8 Nicotinamide adenine dinucleotide - reduced  (mitochondrion)
   Genes: ((NM_006111.1 and NM_001608.2 and NM_001919.2 and NM_004092.2 and NM_001037811.2) or (NM_006111.1 and NM_014049.3 and NM_001919.2 and NM_004092.2 and NM_005327.2) or (NM_006111.1 and NM_000018.2 and NM_001919.2 and NM_004092.2 and NM_001037811.2) or (NM_014049.3 and NM_001919.2 and (NM_000182.3 and NM_000183.1)) or (NM_006111.1 and NM_001608.2 and NM_001919.2 and NM_004092.2 and NM_004493.2) or (NM_006111.1 and NM_001608.2 and NM_001919.2 and NM_004092.2 and NM_005327.2) or (NM_006111.1 and NM_001033859.1 and NM_001919.2 and NM_004092.2 and NM_001037811.2) or (NM_006111.1 and NM_001033859.1 and NM_001919.2 and NM_004092.2 and NM_004493.2) or (NM_006111.1 and NM_000018.2 and NM_001919.2 and NM_004092.2 and NM_004493.2) or (NM_006111.1 and NM_000018.2 and NM_001919.2 and NM_004092.2 and NM_005327.2) or (NM_001033859.1 and NM_001919.2 and (NM_000182.3 and NM_000...

11. Beta oxidation of fatty acid
   8 Coenzyme A + 6 FAD + 8 H2O + 8 Nicotinamide adenine dinucleotide + octadecadienoyl-CoA (C18:2CoA, n-6) -> 9 Acetyl-CoA + 6 FADH2 + 8 H+ + 8 Nicotinamide adenine dinucleotide - reduced  (mitochondrion)
   Genes: ((NM_006111.1 and NM_001608.2 and NM_001359.1 and NM_001919.2 and NM_004092.2 and NM_001037811.2) or (NM_006111.1 and NM_000018.2 and NM_001359.1 and NM_001919.2 and NM_004092.2 and NM_004493.2) or (NM_006111.1 and NM_000018.2 and NM_001359.1 and NM_001919.2 and NM_004092.2 and NM_005327.2) or (NM_001033859.1 and NM_001359.1 and NM_001919.2 and (NM_000182.3 and NM_000183.1)) or (NM_000018.2 and NM_001359.1 and NM_001919.2 and (NM_000182.3 and NM_000183.1)) or (NM_006111.1 and NM_014049.3 and NM_001359.1 and NM_001919.2 and NM_004092.2 and NM_001037811.2) or (NM_006111.1 and NM_001033859.1 and NM_001359.1 and NM_001919.2 and NM_004092.2 and NM_001037811.2) or (NM_006111.1 and NM_000018.2 and NM_001359.1 and NM_001919.2 and NM_004092.2 and NM_001037811.2) or (NM_014049.3 and NM_001359.1 and NM_001919.2 and (NM_000182.3 and NM_000183.1)) or (NM_006111.1 and NM_...

12. Beta oxidation of fatty acid
   8 Coenzyme A + 5 FAD + 8 H2O + 8 Nicotinamide adenine dinucleotide + octadecatrienoyl-CoA (C18:3CoA, n-3) -> 9 Acetyl-CoA + 5 FADH2 + 8 H+ + 8 Nicotinamide adenine dinucleotide - reduced  (mitochondrion)
   Genes: ((NM_006111.1 and NM_001608.2 and NM_001359.1 and NM_001919.2 and NM_004092.2 and NM_004493.2) or (NM_006111.1 and NM_001608.2 and NM_001359.1 and NM_001919.2 and NM_004092.2 and NM_005327.2) or (NM_006111.1 and NM_001033859.1 and NM_001359.1 and NM_001919.2 and NM_004092.2 and NM_001037811.2) or (NM_006111.1 and NM_000018.2 and NM_001359.1 and NM_001919.2 and NM_004092.2 and NM_004493.2) or (NM_006111.1 and NM_000018.2 and NM_001359.1 and NM_001919.2 and NM_004092.2 and NM_005327.2) or (NM_001033859.1 and NM_001359.1 and NM_001919.2 and (NM_000182.3 and NM_000183.1)) or (NM_000018.2 and NM_001359.1 and NM_001919.2 and (NM_000182.3 and NM_000183.1)) or (NM_006111.1 and NM_001608.2 and NM_001359.1 and NM_001919.2 and NM_004092.2 and NM_001037811.2) or (NM_006111.1 and NM_014049.3 and NM_001359.1 and NM_001919.2 and NM_004092.2 and NM_005327.2) or (NM_006111.1 ...

13. Beta oxidation of fatty acid
   8 Coenzyme A + 5 FAD + 8 H2O + 8 Nicotinamide adenine dinucleotide + octadecatrienoyl-CoA (C18:3CoA, n-6) -> 9 Acetyl-CoA + 5 FADH2 + 8 H+ + 8 Nicotinamide adenine dinucleotide - reduced  (mitochondrion)
   Genes: ((NM_006111.1 and NM_001608.2 and NM_001359.1 and NM_001919.2 and NM_004092.2 and NM_004493.2) or (NM_006111.1 and NM_014049.3 and NM_001359.1 and NM_001919.2 and NM_004092.2 and NM_005327.2) or (NM_006111.1 and NM_001033859.1 and NM_001359.1 and NM_001919.2 and NM_004092.2 and NM_005327.2) or (NM_006111.1 and NM_000018.2 and NM_001359.1 and NM_001919.2 and NM_004092.2 and NM_005327.2) or (NM_001033859.1 and NM_001359.1 and NM_001919.2 and (NM_000182.3 and NM_000183.1)) or (NM_000018.2 and NM_001359.1 and NM_001919.2 and (NM_000182.3 and NM_000183.1)) or (NM_006111.1 and NM_001608.2 and NM_001359.1 and NM_001919.2 and NM_004092.2 and NM_001037811.2) or (NM_006111.1 and NM_014049.3 and NM_001359.1 and NM_001919.2 and NM_004092.2 and NM_001037811.2) or (NM_006111.1 and NM_000018.2 and NM_001359.1 and NM_001919.2 and NM_004092.2 and NM_001037811.2) or (NM_001608....

14. Beta oxidation of long chain fatty acid
   Coenzyme A + Eicosanoyl-CoA (n-C20:0CoA) + FAD + H2O + Nicotinamide adenine dinucleotide -> Acetyl-CoA + FADH2 + H+ + Nicotinamide adenine dinucleotide - reduced + Stearyl-CoA (n-C18:0CoA)  (mitochondrion)
   Genes: (NM_006111.1 and NM_014049.3 and NM_004092.2 and NM_004493.2) or (NM_006111.1 and NM_001033859.1 and NM_004092.2 and NM_005327.2) or (NM_014049.3 and (NM_000182.3 and NM_000183.1)) or (NM_006111.1 and NM_014049.3 and NM_004092.2 and NM_005327.2) or (NM_006111.1 and NM_000018.2 and NM_004092.2 and NM_001037811.2) or (NM_001033859.1 and (NM_000182.3 and NM_000183.1)) or (NM_006111.1 and NM_014049.3 and NM_004092.2 and NM_001037811.2) or (NM_006111.1 and NM_001033859.1 and NM_004092.2 and NM_001037811.2) or (NM_006111.1 and NM_001033859.1 and NM_004092.2 and NM_004493.2) or (NM_006111.1 and NM_000018.2 and NM_004092.2 and NM_004493.2) or (NM_006111.1 and NM_000018.2 and NM_004092.2 and NM_005327.2) or (NM_000018.2 and (NM_000182.3 and NM_000183.1))

15. Beta oxidation of long chain fatty acid
   Coenzyme A + FAD + H2O + Nicotinamide adenine dinucleotide + Stearyl-CoA (n-C18:0CoA) -> Acetyl-CoA + FADH2 + H+ + Nicotinamide adenine dinucleotide - reduced + Palmitoyl-CoA (n-C16:0CoA)  (mitochondrion)
   Genes: ((NM_006111.1 and NM_001608.2 and NM_004092.2 and NM_004493.2) or (NM_006111.1 and NM_014049.3 and NM_004092.2 and NM_005327.2) or (NM_006111.1 and NM_001033859.1 and NM_004092.2 and NM_005327.2) or (NM_006111.1 and NM_000018.2 and NM_004092.2 and NM_001037811.2) or (NM_001608.2 and (NM_000182.3 and NM_000183.1)) or (NM_006111.1 and NM_001608.2 and NM_004092.2 and NM_001037811.2) or (NM_006111.1 and NM_001608.2 and NM_004092.2 and NM_005327.2) or (NM_006111.1 and NM_001033859.1 and NM_004092.2 and NM_001037811.2) or (NM_006111.1 and NM_000018.2 and NM_004092.2 and NM_004493.2) or (NM_014049.3 and (NM_000182.3 and NM_000183.1)) or (NM_001033859.1 and (NM_000182.3 and NM_000183.1)) or (NM_006111.1 and NM_014049.3 and NM_004092.2 and NM_001037811.2) or (NM_006111.1 and NM_014049.3 and NM_004092.2 and NM_004493.2) or (NM_006111.1 and NM_001033859.1 and NM_...

16. Beta oxidation of long chain fatty acid
   Coenzyme A + FAD + H2O + Nicotinamide adenine dinucleotide + Palmitoyl-CoA (n-C16:0CoA) -> Acetyl-CoA + FADH2 + H+ + Nicotinamide adenine dinucleotide - reduced + Tetradecanoyl-CoA (n-C14:0CoA)  (mitochondrion)
   Genes: ((NM_006111.1 and NM_000016.2 and NM_004092.2 and NM_004493.2) or (NM_006111.1 and NM_001127328.1 and NM_004092.2 and NM_005327.2) or (NM_006111.1 and NM_014049.3 and NM_004092.2 and NM_001037811.2) or (NM_006111.1 and NM_001033859.1 and NM_004092.2 and NM_004493.2) or (NM_006111.1 and NM_000018.2 and NM_004092.2 and NM_005327.2) or (NM_001608.2 and (NM_000182.3 and NM_000183.1)) or (NM_014049.3 and (NM_000182.3 and NM_000183.1)) or (NM_006111.1 and NM_000016.2 and NM_004092.2 and NM_005327.2) or (NM_006111.1 and NM_001127328.1 and NM_004092.2 and NM_001037811.2) or (NM_006111.1 and NM_001608.2 and NM_004092.2 and NM_001037811.2) or (NM_006111.1 and NM_001608.2 and NM_004092.2 and NM_004493.2) or (NM_006111.1 and NM_014049.3 and NM_004092.2 and NM_004493.2) or (NM_006111.1 and NM_014049.3 and NM_004092.2 and NM_005327.2) or (NM_006111.1 and NM_001033859....

Subsystem: Fatty acid oxidation